norreticuline-7-O-methyltransferase
KEGG ortholog K22088
Symbol: N7OMT
EC: 2.1.1.-

Reactions catalysed
* (S)-Norreticuline + S-Adenosyl-L-methionine <=> (S)-Norlaudanine + S-Adenosyl-L-homocysteine (R11731)

Pathways
* Isoquinoline alkaloid biosynthesis (map00950)
* Biosynthesis of secondary metabolites (map01110)

References
* Pienkny S et al. Functional characterization of a novel benzylisoquinoline O-methyltransferase suggests its involvement in papaverine biosynthesis in opium poppy (Papaver somniferum L). Plant J 60:56-67 (2009) doi:10.1111/j.1365-313X.2009.03937.x
